GPR32
Type: protein
Organism: Homo sapiens
Identifier: O75388
Protein name: Probable G protein-coupled receptor 32

Targets:
- GPR32 up-regulates the activity of GNA15 by binding. PMID 33886554
- GPR32 up-regulates the activity of GNAI1 by binding. PMID 33886554